Proposed pathways for the ExoS-mediated apoptosis
c-Jun NH2-Terminal Kinase-Mediated Signaling Is Essential for Pseudomonas aeruginosa ExoS-Induced Apoptosis . Jinghua Jia, et al. Infect Immun. 2003 Jun;71(6):3361-3370. PMC155783, F7

Proposed pathways for the ExoS-mediated apoptosis. ExoS is delivered into host cells through type III machinery. Both proapoptotic and antiapoptotic (or proliferation) signaling pathways are implicated. In the proapoptotic pathway, ExoS targets unknown intracellular factor(s) to initiate the apoptotic signal, leading to the activation of JNK1, which results in cytochrome c release and caspase 9 activation. Caspase 3 is then activated and executes the apoptosis program. This pathway is also potentiated by inhibition of an antiapoptotic pathway by the ExoS, which likely occurs through the inhibition of Ras and Ras-associated Raf-MEK-ERK signaling.
